1-O-hexadecyl-2-acetyl-sn-glycerol + (9Z,12Z)-octadecadienoyl-CoA = 1-O-hexadecyl-2-acetyl-3-(9Z,12Z)-octadecadienoyl-sn-glycerol + CoA
Rhea reaction RHEA:41015

Left side:
- 1-O-hexadecyl-2-acetyl-sn-glycerol [1-O-palmityl-2-acetyl-sn-glycerol]: CHEBI:75936; formula C21H42O4, charge 0; SMILES CCCCCCCCCCCCCCCCOC[C@H](CO)OC(C)=O
- (9Z,12Z)-octadecadienoyl-CoA [linoleoyl-CoA(4−)]: CHEBI:57383; formula C39H62N7O17P3S, charge -4; SMILES CCCCC/C=C\C/C=C\CCCCCCCC(=O)SCCNC(=O)CCNC(=O)[C@H](O)C(C)(C)COP(=O)([O-])OP(=O)([O-])OC[C@H]1O[C@@H](n2cnc3c(N)ncnc32)[C@H](O)[C@@H]1OP(=O)([O-])[O-]
Right side:
- 1-O-hexadecyl-2-acetyl-3-(9Z,12Z)-octadecadienoyl-sn-glycerol [1-palmityl-2-acetyl-3-linoleoyl-sn-glycerol]: CHEBI:77676; formula C39H72O5, charge 0; SMILES CCCCC/C=C\C/C=C\CCCCCCCC(=O)OC[C@@H](COCCCCCCCCCCCCCCCC)OC(C)=O
- CoA [coenzyme A(4−)]: CHEBI:57287; formula C21H32N7O16P3S, charge -4; SMILES CC(C)(COP(=O)([O-])OP(=O)([O-])OC[C@H]1O[C@@H](n2cnc3c(N)ncnc32)[C@H](O)[C@@H]1OP(=O)([O-])[O-])[C@@H](O)C(=O)NCCC(=O)NCCS
Reaction SMILES (left to right): CCCCCCCCCCCCCCCCOC[C@H](CO)OC(C)=O.CCCCC/C=C\C/C=C\CCCCCCCC(=O)SCCNC(=O)CCNC(=O)[C@H](O)C(C)(C)COP(=O)([O-])OP(=O)([O-])OC[C@H]1O[C@@H](N2C=NC3=C2N=CN=C3N)[C@H](O)[C@@H]1OP(=O)([O-])[O-]>>CCCCC/C=C\C/C=C\CCCCCCCC(=O)OC[C@@H](COCCCCCCCCCCCCCCCC)OC(C)=O.CC(C)(COP(=O)([O-])OP(=O)([O-])OC[C@H]1O[C@@H](N2C=NC3=C2N=CN=C3N)[C@H](O)[C@@H]1OP(=O)([O-])[O-])[C@@H](O)C(=O)NCCC(=O)NCCS
Status: approved, chemically balanced.

Literature: PMID:3422635
